Pathway figure: Molecular signaling of nucleotide-binding domain, leucine-rich repeat, and pyrin domain-containing protein 3 priming and activation
Paper: Nucleotide-binding domain, leucine-rich repeat, and pyrin domain-containing protein 3 inflammasome: From action mechanism to therapeutic target in clinical trials. Chun-Ye Zhang, et al. World J Gastrointest Oncol. 2025 Feb 15;17(2). PMC11756006, F1
Possible Homo sapiens genes, matched automatically to the figure's text: MYD88, NLRP3, NEK7, GSDMD

Caption: Molecular signaling of nucleotide-binding domain, leucine-rich repeat, and pyrin domain-containing protein 3 priming and activation. Pathogen-associated molecular patterns (PAMPs) recognized by pattern recognition receptors [such as toll-like receptors (TLRs)) can activate the nuclear factor kappa B (NF-kappaB) signaling pathway and mitogen-activated protein kinase (MAPK) signaling pathway, which both initiate the nucleotide-binding domain, leucine-rich repeat, and pyrin domain-containing protein 3 (NLRP3) priming process, including the upregulation of NLRP3 and pro-interleukin (IL)-1β protein expression. Meanwhile, the assembled NLRP3 inflammasome also cleaves the gasdermin D (GSDMD) by disconnecting the C-terminal to produce GSDMD-N, leading to cell pyroptosis. Additionally, endoplasmic reticulum (ER) stress-induced Ca2+ efflux, the imbalance of Ca2+ and K+-associated mitochondrial reactive oxygen species (ROS) stress, and lysosome damage-produced cathepsin B can serve as triggers for NLRP3 activation to accelerate the assembly of the NLRP3 inflammasome. The cartoons in this figure were prepared using Biorender (https://biorender.com). ASC: Apoptosis-associated speck-like protein containing a caspase recruitment domain; NEK7: Never in mitosis A-related kinase 7; NEMO: Nuclear factor kappa B essential modulator; PRRS: Pattern recognition receptors
